Regulon: NmlR regulon
Species: Haemophilus influenzae Rd KW20
Database: RegPrecise 3
Biological process: Carbonyl stress response
Effector: Diamide
Regulator family: MerR
Regulator locus tag: HI0186
Regulog: NmlR - Pasteurellales
Regulator type: Transcription factor
Regulation mode: activator
Size: 3 genes in 2 operons
Method: comparative genomics reconstruction; positions are relative to the first gene's start codon

Regulated operons:
Operon adhC-estD
  Site: TTTAGAGTGAACTCTAAA at -81 (score 5.7)
  adhC (HI0185): S-(hydroxymethyl)glutathione dehydrogenase (EC 1.1.1.284)
  estD (HI0184): S-formylglutathione hydrolase (EC 3.1.2.12)
Operon nmlR
  Site: TTTAGAGTTCACTCTAAA at -59 (score 6.1)
  nmlR (HI0186): Carbonyl stress transcriptional regulator, MerR family
